ergometrine
Type: synthetic organic, approved drug

Targets:
1. 5-ht1e receptor [HTR1E] (agonist, full agonist; pKi 7.3; human; PMID 14744596)
2. 5-HT2A receptor [Htr2a] (agonist, full agonist; pKi 8.5; rat; PMID 8114677)